Organism: Limosilactobacillus fermentum (strain NBRC 3956 / LMG 18251) (Lactobacillus fermentum)

Sub-pathway: AMP from ADP
Step 1 of 1: Adenylate kinase, gene adk (LAF_1494), UniProt B2GDU8, EC 2.7.4.3
  AMP + ATP = 2 ADP [RHEA:12973]
  Location: Cytoplasm
  Function: Catalyzes the reversible transfer of the terminal phosphate group between ATP and AMP. Plays an important role in cellular energy homeostasis and in adenine nucleotide metabolism.
  Evidence for the pathway: by sequence model

Pathway: AMP biosynthesis via salvage pathway (purine metabolism) in Limosilactobacillus fermentum (strain NBRC 3956 / LMG 18251) (Lactobacillus fermentum).
